Network: HIV Tat/Nef to crosstalk between extrinsic and intrinsic apoptotic pathways
KEGG network element N00449, Homo sapiens
Type: Pathogen

Definition:
(Tat,Nef) -> CASP8 -> BID -> (BAX,BAK1) -> CYCS == APAF1 -> CASP9 -> CASP3

Steps:
1. (Tat,Nef) (tat, nef) activates CASP8.
2. CASP8 activates BID.
3. BID activates (BAX,BAK1).
4. (BAX,BAK1) leads to CYCS.
5. CYCS forms a complex with APAF1.
6. APAF1 activates CASP9.
7. CASP9 activates CASP3.

Perturbants:
- K19258 (Tat)  tat; HIV-1 protein Tat
- K22891 (Nef)  nef; HIV-1 protein Nef

Genes:
- CASP8; caspase 8 (GeneID 841)
- BID; BH3 interacting domain death agonist (GeneID 637)
- BAX; BCL2 associated X, apoptosis regulator (GeneID 581)
- BAK1; BCL2 antagonist/killer 1 (GeneID 578)
- CYCS; cytochrome c, somatic (GeneID 54205)
- APAF1; apoptotic peptidase activating factor 1 (GeneID 317)
- CASP9; caspase 9 (GeneID 842)
- CASP3; caspase 3 (GeneID 836)

Network maps:
- Human immunodeficiency virus 1 (HIV-1) (nt06161)

Pathways:
- Human immunodeficiency virus 1 infection (hsa05170)

Diseases:
- HIV infection (H01563)

References:
- Abbas W and Herbein G. T-Cell Signaling in HIV-1 Infection. Open Virol J 7:57-71 (2013) doi:10.2174/1874357920130621001
- Fevrier M et al. CD4+ T cell depletion in human immunodeficiency virus (HIV) infection: role of apoptosis. Viruses 3:586-612 (2011) doi:10.3390/v3050586
- Cummins NW and Badley AD. Mechanisms of HIV-associated lymphocyte apoptosis: 2010. Cell Death Dis 1:e99 (2010) doi:10.1038/cddis.2010.77
- Gougeon ML. Apoptosis as an HIV strategy to escape immune attack. Nat Rev Immunol 3:392-404 (2003) doi:10.1038/nri1087
